Novel promising anti-inflammatory therapies
Critical role of the Mac1/NOX2 pathway in mediating reactive microgliosis-generated chronic neuroinflammation and progressive neurodegeneration. Shih-Heng Chen, et al. Curr Opin Pharmacol. ;26:54-60. PMC4716876, F3

The novel promising anti-inflammatory therapies. The conventional therapies target a limited number of pro-inflammatory factors and failed to block disease progression. The novel anti-inflammatory therapy targets upstream neuro-inflammatory signaling by inhibiting microglial NOX2, which in turn reduces superoxide production and over-activation of microglia and thereby reducing the release of most pro-inflammatory and detrimental factors.
